Curated chemical-gene interactions, Comparative Toxicogenomics Database (part 101 of 110)
Organism: Homo sapiens

- [NOG protein co-treated with Valproic Acid co-treated with the compound co-treated with 4-(5-benzo(1,3)dioxol-5-yl-4-pyridin-2-yl-1H-imidazol-2-yl)benzamide] results in decreased expression of ZNF789 mRNA (PMID 27188386)
- [NOG protein co-treated with Valproic Acid co-treated with the compound co-treated with 4-(5-benzo(1,3)dioxol-5-yl-4-pyridin-2-yl-1H-imidazol-2-yl)benzamide] results in decreased expression of ZNF805 mRNA (PMID 27188386)
- [NOG protein co-treated with Valproic Acid co-treated with the compound co-treated with 4-(5-benzo(1,3)dioxol-5-yl-4-pyridin-2-yl-1H-imidazol-2-yl)benzamide] results in decreased expression of ZNF814 mRNA (PMID 27188386)
- [NOG protein co-treated with Valproic Acid co-treated with the compound co-treated with 4-(5-benzo(1,3)dioxol-5-yl-4-pyridin-2-yl-1H-imidazol-2-yl)benzamide] results in decreased expression of ZNF826P mRNA (PMID 27188386)
- [NOG protein co-treated with Valproic Acid co-treated with the compound co-treated with 4-(5-benzo(1,3)dioxol-5-yl-4-pyridin-2-yl-1H-imidazol-2-yl)benzamide] results in decreased expression of ZNF827 mRNA (PMID 27188386)
- [NOG protein co-treated with Valproic Acid co-treated with the compound co-treated with 4-(5-benzo(1,3)dioxol-5-yl-4-pyridin-2-yl-1H-imidazol-2-yl)benzamide] results in decreased expression of ZNF837 mRNA (PMID 27188386)
- [NOG protein co-treated with Valproic Acid co-treated with the compound co-treated with 4-(5-benzo(1,3)dioxol-5-yl-4-pyridin-2-yl-1H-imidazol-2-yl)benzamide] results in decreased expression of ZNF853 mRNA (PMID 27188386)
- [NOG protein co-treated with Valproic Acid co-treated with the compound co-treated with 4-(5-benzo(1,3)dioxol-5-yl-4-pyridin-2-yl-1H-imidazol-2-yl)benzamide] results in decreased expression of ZNF93 mRNA (PMID 27188386)
- [NOG protein co-treated with Valproic Acid co-treated with the compound co-treated with 4-(5-benzo(1,3)dioxol-5-yl-4-pyridin-2-yl-1H-imidazol-2-yl)benzamide] results in decreased expression of ZPLD1 mRNA (PMID 27188386)
- [NOG protein co-treated with Valproic Acid co-treated with the compound co-treated with 4-(5-benzo(1,3)dioxol-5-yl-4-pyridin-2-yl-1H-imidazol-2-yl)benzamide] results in decreased expression of ZRANB3 mRNA (PMID 27188386)
- [NOG protein co-treated with Valproic Acid co-treated with the compound co-treated with 4-(5-benzo(1,3)dioxol-5-yl-4-pyridin-2-yl-1H-imidazol-2-yl)benzamide] results in decreased expression of ZSCAN16-AS1 mRNA (PMID 27188386)
- [NOG protein co-treated with Valproic Acid co-treated with the compound co-treated with 4-(5-benzo(1,3)dioxol-5-yl-4-pyridin-2-yl-1H-imidazol-2-yl)benzamide] results in decreased expression of ZSCAN18 mRNA (PMID 27188386)
- [NOG protein co-treated with Valproic Acid co-treated with the compound co-treated with 4-(5-benzo(1,3)dioxol-5-yl-4-pyridin-2-yl-1H-imidazol-2-yl)benzamide] results in decreased expression of ZSCAN20 mRNA (PMID 27188386)
- [NOG protein co-treated with Valproic Acid co-treated with the compound co-treated with 4-(5-benzo(1,3)dioxol-5-yl-4-pyridin-2-yl-1H-imidazol-2-yl)benzamide] results in decreased expression of ZSCAN26 mRNA (PMID 27188386)
- [NOG protein co-treated with Valproic Acid co-treated with the compound co-treated with 4-(5-benzo(1,3)dioxol-5-yl-4-pyridin-2-yl-1H-imidazol-2-yl)benzamide] results in decreased expression of ZSCAN30 mRNA (PMID 27188386)
- [NOG protein co-treated with Valproic Acid co-treated with the compound co-treated with 4-(5-benzo(1,3)dioxol-5-yl-4-pyridin-2-yl-1H-imidazol-2-yl)benzamide] results in decreased expression of ZSCAN31 mRNA (PMID 27188386)
- [NOG protein co-treated with Valproic Acid co-treated with the compound co-treated with 4-(5-benzo(1,3)dioxol-5-yl-4-pyridin-2-yl-1H-imidazol-2-yl)benzamide] results in decreased expression of ZSCAN9 mRNA (PMID 27188386)
- [NOG protein co-treated with Valproic Acid co-treated with the compound co-treated with 4-(5-benzo(1,3)dioxol-5-yl-4-pyridin-2-yl-1H-imidazol-2-yl)benzamide] results in decreased expression of ZXDC mRNA (PMID 27188386)
- [NOG protein co-treated with Valproic Acid co-treated with the compound co-treated with 4-(5-benzo(1,3)dioxol-5-yl-4-pyridin-2-yl-1H-imidazol-2-yl)benzamide] results in increased expression of NOP16 mRNA (PMID 27188386)
- [NOG protein co-treated with Valproic Acid co-treated with the compound co-treated with 4-(5-benzo(1,3)dioxol-5-yl-4-pyridin-2-yl-1H-imidazol-2-yl)benzamide] results in increased expression of NPAS3 mRNA (PMID 27188386)
- [NOG protein co-treated with Valproic Acid co-treated with the compound co-treated with 4-(5-benzo(1,3)dioxol-5-yl-4-pyridin-2-yl-1H-imidazol-2-yl)benzamide] results in increased expression of NPFFR2 mRNA (PMID 27188386)
- [NOG protein co-treated with Valproic Acid co-treated with the compound co-treated with 4-(5-benzo(1,3)dioxol-5-yl-4-pyridin-2-yl-1H-imidazol-2-yl)benzamide] results in increased expression of NPL mRNA (PMID 27188386)
- [NOG protein co-treated with Valproic Acid co-treated with the compound co-treated with 4-(5-benzo(1,3)dioxol-5-yl-4-pyridin-2-yl-1H-imidazol-2-yl)benzamide] results in increased expression of NPNT mRNA (PMID 27188386)
- [NOG protein co-treated with Valproic Acid co-treated with the compound co-treated with 4-(5-benzo(1,3)dioxol-5-yl-4-pyridin-2-yl-1H-imidazol-2-yl)benzamide] results in increased expression of NPPB mRNA (PMID 27188386)
- [NOG protein co-treated with Valproic Acid co-treated with the compound co-treated with 4-(5-benzo(1,3)dioxol-5-yl-4-pyridin-2-yl-1H-imidazol-2-yl)benzamide] results in increased expression of NPR3 mRNA (PMID 27188386)
- [NOG protein co-treated with Valproic Acid co-treated with the compound co-treated with 4-(5-benzo(1,3)dioxol-5-yl-4-pyridin-2-yl-1H-imidazol-2-yl)benzamide] results in increased expression of NPTX2 mRNA (PMID 27188386)
- [NOG protein co-treated with Valproic Acid co-treated with the compound co-treated with 4-(5-benzo(1,3)dioxol-5-yl-4-pyridin-2-yl-1H-imidazol-2-yl)benzamide] results in increased expression of NPY1R mRNA (PMID 27188386)
- [NOG protein co-treated with Valproic Acid co-treated with the compound co-treated with 4-(5-benzo(1,3)dioxol-5-yl-4-pyridin-2-yl-1H-imidazol-2-yl)benzamide] results in increased expression of NPY mRNA (PMID 27188386)
- [NOG protein co-treated with Valproic Acid co-treated with the compound co-treated with 4-(5-benzo(1,3)dioxol-5-yl-4-pyridin-2-yl-1H-imidazol-2-yl)benzamide] results in increased expression of NQO1 mRNA (PMID 27188386)
- [NOG protein co-treated with Valproic Acid co-treated with the compound co-treated with 4-(5-benzo(1,3)dioxol-5-yl-4-pyridin-2-yl-1H-imidazol-2-yl)benzamide] results in increased expression of NQO2 mRNA (PMID 27188386)
- [NOG protein co-treated with Valproic Acid co-treated with the compound co-treated with 4-(5-benzo(1,3)dioxol-5-yl-4-pyridin-2-yl-1H-imidazol-2-yl)benzamide] results in increased expression of NR2F1 mRNA (PMID 27188386)
- [NOG protein co-treated with Valproic Acid co-treated with the compound co-treated with 4-(5-benzo(1,3)dioxol-5-yl-4-pyridin-2-yl-1H-imidazol-2-yl)benzamide] results in increased expression of NR3C1 mRNA (PMID 27188386)
- [NOG protein co-treated with Valproic Acid co-treated with the compound co-treated with 4-(5-benzo(1,3)dioxol-5-yl-4-pyridin-2-yl-1H-imidazol-2-yl)benzamide] results in increased expression of NR3C2 mRNA (PMID 27188386)
- [NOG protein co-treated with Valproic Acid co-treated with the compound co-treated with 4-(5-benzo(1,3)dioxol-5-yl-4-pyridin-2-yl-1H-imidazol-2-yl)benzamide] results in increased expression of NR4A2 mRNA (PMID 27188386)
- [NOG protein co-treated with Valproic Acid co-treated with the compound co-treated with 4-(5-benzo(1,3)dioxol-5-yl-4-pyridin-2-yl-1H-imidazol-2-yl)benzamide] results in increased expression of NR4A3 mRNA (PMID 27188386)
- [NOG protein co-treated with Valproic Acid co-treated with the compound co-treated with 4-(5-benzo(1,3)dioxol-5-yl-4-pyridin-2-yl-1H-imidazol-2-yl)benzamide] results in increased expression of NRG3 mRNA (PMID 27188386)
- [NOG protein co-treated with Valproic Acid co-treated with the compound co-treated with 4-(5-benzo(1,3)dioxol-5-yl-4-pyridin-2-yl-1H-imidazol-2-yl)benzamide] results in increased expression of NRGN mRNA (PMID 27188386)
- [NOG protein co-treated with Valproic Acid co-treated with the compound co-treated with 4-(5-benzo(1,3)dioxol-5-yl-4-pyridin-2-yl-1H-imidazol-2-yl)benzamide] results in increased expression of NRIP1 mRNA (PMID 27188386)
- [NOG protein co-treated with Valproic Acid co-treated with the compound co-treated with 4-(5-benzo(1,3)dioxol-5-yl-4-pyridin-2-yl-1H-imidazol-2-yl)benzamide] results in increased expression of NRK mRNA (PMID 27188386)
- [NOG protein co-treated with Valproic Acid co-treated with the compound co-treated with 4-(5-benzo(1,3)dioxol-5-yl-4-pyridin-2-yl-1H-imidazol-2-yl)benzamide] results in increased expression of NRP1 mRNA (PMID 27188386)
- [NOG protein co-treated with Valproic Acid co-treated with the compound co-treated with 4-(5-benzo(1,3)dioxol-5-yl-4-pyridin-2-yl-1H-imidazol-2-yl)benzamide] results in increased expression of NRP2 mRNA (PMID 27188386)
- [NOG protein co-treated with Valproic Acid co-treated with the compound co-treated with 4-(5-benzo(1,3)dioxol-5-yl-4-pyridin-2-yl-1H-imidazol-2-yl)benzamide] results in increased expression of NRXN1 mRNA (PMID 27188386)
- [NOG protein co-treated with Valproic Acid co-treated with the compound co-treated with 4-(5-benzo(1,3)dioxol-5-yl-4-pyridin-2-yl-1H-imidazol-2-yl)benzamide] results in increased expression of NSG1 mRNA (PMID 27188386)
- [NOG protein co-treated with Valproic Acid co-treated with the compound co-treated with 4-(5-benzo(1,3)dioxol-5-yl-4-pyridin-2-yl-1H-imidazol-2-yl)benzamide] results in increased expression of NTM mRNA (PMID 27188386)
- [NOG protein co-treated with Valproic Acid co-treated with the compound co-treated with 4-(5-benzo(1,3)dioxol-5-yl-4-pyridin-2-yl-1H-imidazol-2-yl)benzamide] results in increased expression of NTNG2 mRNA (PMID 27188386)
- [NOG protein co-treated with Valproic Acid co-treated with the compound co-treated with 4-(5-benzo(1,3)dioxol-5-yl-4-pyridin-2-yl-1H-imidazol-2-yl)benzamide] results in increased expression of NTRK1 mRNA (PMID 27188386)
- [NOG protein co-treated with Valproic Acid co-treated with the compound co-treated with 4-(5-benzo(1,3)dioxol-5-yl-4-pyridin-2-yl-1H-imidazol-2-yl)benzamide] results in increased expression of NTRK2 mRNA (PMID 27188386)
- [NOG protein co-treated with Valproic Acid co-treated with the compound co-treated with 4-(5-benzo(1,3)dioxol-5-yl-4-pyridin-2-yl-1H-imidazol-2-yl)benzamide] results in increased expression of NTS mRNA (PMID 27188386)
- [NOG protein co-treated with Valproic Acid co-treated with the compound co-treated with 4-(5-benzo(1,3)dioxol-5-yl-4-pyridin-2-yl-1H-imidazol-2-yl)benzamide] results in increased expression of NUDT11 mRNA (PMID 27188386)
- [NOG protein co-treated with Valproic Acid co-treated with the compound co-treated with 4-(5-benzo(1,3)dioxol-5-yl-4-pyridin-2-yl-1H-imidazol-2-yl)benzamide] results in increased expression of NUP160 mRNA (PMID 27188386)
- [NOG protein co-treated with Valproic Acid co-treated with the compound co-treated with 4-(5-benzo(1,3)dioxol-5-yl-4-pyridin-2-yl-1H-imidazol-2-yl)benzamide] results in increased expression of NUP62CL mRNA (PMID 27188386)
- [NOG protein co-treated with Valproic Acid co-treated with the compound co-treated with 4-(5-benzo(1,3)dioxol-5-yl-4-pyridin-2-yl-1H-imidazol-2-yl)benzamide] results in increased expression of NWD2 mRNA (PMID 27188386)
- [NOG protein co-treated with Valproic Acid co-treated with the compound co-treated with 4-(5-benzo(1,3)dioxol-5-yl-4-pyridin-2-yl-1H-imidazol-2-yl)benzamide] results in increased expression of NXPH2 mRNA (PMID 27188386)
- [NOG protein co-treated with Valproic Acid co-treated with the compound co-treated with 4-(5-benzo(1,3)dioxol-5-yl-4-pyridin-2-yl-1H-imidazol-2-yl)benzamide] results in increased expression of OAF mRNA (PMID 27188386)
- [NOG protein co-treated with Valproic Acid co-treated with the compound co-treated with 4-(5-benzo(1,3)dioxol-5-yl-4-pyridin-2-yl-1H-imidazol-2-yl)benzamide] results in increased expression of OAT mRNA (PMID 27188386)
- [NOG protein co-treated with Valproic Acid co-treated with the compound co-treated with 4-(5-benzo(1,3)dioxol-5-yl-4-pyridin-2-yl-1H-imidazol-2-yl)benzamide] results in increased expression of OGDHL mRNA (PMID 27188386)
- [NOG protein co-treated with Valproic Acid co-treated with the compound co-treated with 4-(5-benzo(1,3)dioxol-5-yl-4-pyridin-2-yl-1H-imidazol-2-yl)benzamide] results in increased expression of OLFM1 mRNA (PMID 27188386)
- [NOG protein co-treated with Valproic Acid co-treated with the compound co-treated with 4-(5-benzo(1,3)dioxol-5-yl-4-pyridin-2-yl-1H-imidazol-2-yl)benzamide] results in increased expression of OLFML1 mRNA (PMID 27188386)
- [NOG protein co-treated with Valproic Acid co-treated with the compound co-treated with 4-(5-benzo(1,3)dioxol-5-yl-4-pyridin-2-yl-1H-imidazol-2-yl)benzamide] results in increased expression of OLFML2A mRNA (PMID 27188386)
- [NOG protein co-treated with Valproic Acid co-treated with the compound co-treated with 4-(5-benzo(1,3)dioxol-5-yl-4-pyridin-2-yl-1H-imidazol-2-yl)benzamide] results in increased expression of OLFML3 mRNA (PMID 27188386)
- [NOG protein co-treated with Valproic Acid co-treated with the compound co-treated with 4-(5-benzo(1,3)dioxol-5-yl-4-pyridin-2-yl-1H-imidazol-2-yl)benzamide] results in increased expression of OLIG3 mRNA (PMID 27188386)
- [NOG protein co-treated with Valproic Acid co-treated with the compound co-treated with 4-(5-benzo(1,3)dioxol-5-yl-4-pyridin-2-yl-1H-imidazol-2-yl)benzamide] results in increased expression of OMA1 mRNA (PMID 27188386)
- [NOG protein co-treated with Valproic Acid co-treated with the compound co-treated with 4-(5-benzo(1,3)dioxol-5-yl-4-pyridin-2-yl-1H-imidazol-2-yl)benzamide] results in increased expression of ONECUT2 mRNA (PMID 27188386)
- [NOG protein co-treated with Valproic Acid co-treated with the compound co-treated with 4-(5-benzo(1,3)dioxol-5-yl-4-pyridin-2-yl-1H-imidazol-2-yl)benzamide] results in increased expression of OPCML mRNA (PMID 27188386)
- [NOG protein co-treated with Valproic Acid co-treated with the compound co-treated with 4-(5-benzo(1,3)dioxol-5-yl-4-pyridin-2-yl-1H-imidazol-2-yl)benzamide] results in increased expression of OPRK1 mRNA (PMID 27188386)
- [NOG protein co-treated with Valproic Acid co-treated with the compound co-treated with 4-(5-benzo(1,3)dioxol-5-yl-4-pyridin-2-yl-1H-imidazol-2-yl)benzamide] results in increased expression of OSBPL10 mRNA (PMID 27188386)
- [NOG protein co-treated with Valproic Acid co-treated with the compound co-treated with 4-(5-benzo(1,3)dioxol-5-yl-4-pyridin-2-yl-1H-imidazol-2-yl)benzamide] results in increased expression of OSBPL3 mRNA (PMID 27188386)
- [NOG protein co-treated with Valproic Acid co-treated with the compound co-treated with 4-(5-benzo(1,3)dioxol-5-yl-4-pyridin-2-yl-1H-imidazol-2-yl)benzamide] results in increased expression of OSTF1 mRNA (PMID 27188386)
- [NOG protein co-treated with Valproic Acid co-treated with the compound co-treated with 4-(5-benzo(1,3)dioxol-5-yl-4-pyridin-2-yl-1H-imidazol-2-yl)benzamide] results in increased expression of OTOGL mRNA (PMID 27188386)
- [NOG protein co-treated with Valproic Acid co-treated with the compound co-treated with 4-(5-benzo(1,3)dioxol-5-yl-4-pyridin-2-yl-1H-imidazol-2-yl)benzamide] results in increased expression of OTULINL mRNA (PMID 27188386)
- [NOG protein co-treated with Valproic Acid co-treated with the compound co-treated with 4-(5-benzo(1,3)dioxol-5-yl-4-pyridin-2-yl-1H-imidazol-2-yl)benzamide] results in increased expression of OVOL1 mRNA (PMID 27188386)
- [NOG protein co-treated with Valproic Acid co-treated with the compound co-treated with 4-(5-benzo(1,3)dioxol-5-yl-4-pyridin-2-yl-1H-imidazol-2-yl)benzamide] results in increased expression of P2RY1 mRNA (PMID 27188386)
- [NOG protein co-treated with Valproic Acid co-treated with the compound co-treated with 4-(5-benzo(1,3)dioxol-5-yl-4-pyridin-2-yl-1H-imidazol-2-yl)benzamide] results in increased expression of P4HA2 mRNA (PMID 27188386)
- [NOG protein co-treated with Valproic Acid co-treated with the compound co-treated with 4-(5-benzo(1,3)dioxol-5-yl-4-pyridin-2-yl-1H-imidazol-2-yl)benzamide] results in increased expression of PABPC4L mRNA (PMID 27188386)
- [NOG protein co-treated with Valproic Acid co-treated with the compound co-treated with 4-(5-benzo(1,3)dioxol-5-yl-4-pyridin-2-yl-1H-imidazol-2-yl)benzamide] results in increased expression of PABPC5 mRNA (PMID 27188386)
- [NOG protein co-treated with Valproic Acid co-treated with the compound co-treated with 4-(5-benzo(1,3)dioxol-5-yl-4-pyridin-2-yl-1H-imidazol-2-yl)benzamide] results in increased expression of PADI2 mRNA (PMID 27188386)
- [NOG protein co-treated with Valproic Acid co-treated with the compound co-treated with 4-(5-benzo(1,3)dioxol-5-yl-4-pyridin-2-yl-1H-imidazol-2-yl)benzamide] results in increased expression of PAG1 mRNA (PMID 27188386)
- [NOG protein co-treated with Valproic Acid co-treated with the compound co-treated with 4-(5-benzo(1,3)dioxol-5-yl-4-pyridin-2-yl-1H-imidazol-2-yl)benzamide] results in increased expression of PAIP2B mRNA (PMID 27188386)
- [NOG protein co-treated with Valproic Acid co-treated with the compound co-treated with 4-(5-benzo(1,3)dioxol-5-yl-4-pyridin-2-yl-1H-imidazol-2-yl)benzamide] results in increased expression of PAK1 mRNA (PMID 27188386)
- [NOG protein co-treated with Valproic Acid co-treated with the compound co-treated with 4-(5-benzo(1,3)dioxol-5-yl-4-pyridin-2-yl-1H-imidazol-2-yl)benzamide] results in increased expression of PAK5 mRNA (PMID 27188386)
- [NOG protein co-treated with Valproic Acid co-treated with the compound co-treated with 4-(5-benzo(1,3)dioxol-5-yl-4-pyridin-2-yl-1H-imidazol-2-yl)benzamide] results in increased expression of PAK6 mRNA (PMID 27188386)
- [NOG protein co-treated with Valproic Acid co-treated with the compound co-treated with 4-(5-benzo(1,3)dioxol-5-yl-4-pyridin-2-yl-1H-imidazol-2-yl)benzamide] results in increased expression of PALM2AKAP2 mRNA (PMID 27188386)
- [NOG protein co-treated with Valproic Acid co-treated with the compound co-treated with 4-(5-benzo(1,3)dioxol-5-yl-4-pyridin-2-yl-1H-imidazol-2-yl)benzamide] results in increased expression of PALM3 mRNA (PMID 27188386)
- [NOG protein co-treated with Valproic Acid co-treated with the compound co-treated with 4-(5-benzo(1,3)dioxol-5-yl-4-pyridin-2-yl-1H-imidazol-2-yl)benzamide] results in increased expression of PAQR5 mRNA (PMID 27188386)
- [NOG protein co-treated with Valproic Acid co-treated with the compound co-treated with 4-(5-benzo(1,3)dioxol-5-yl-4-pyridin-2-yl-1H-imidazol-2-yl)benzamide] results in increased expression of PARM1 mRNA (PMID 27188386)
- [NOG protein co-treated with Valproic Acid co-treated with the compound co-treated with 4-(5-benzo(1,3)dioxol-5-yl-4-pyridin-2-yl-1H-imidazol-2-yl)benzamide] results in increased expression of PATJ mRNA (PMID 27188386)
- [NOG protein co-treated with Valproic Acid co-treated with the compound co-treated with 4-(5-benzo(1,3)dioxol-5-yl-4-pyridin-2-yl-1H-imidazol-2-yl)benzamide] results in increased expression of PAX1 mRNA (PMID 27188386)
- [NOG protein co-treated with Valproic Acid co-treated with the compound co-treated with 4-(5-benzo(1,3)dioxol-5-yl-4-pyridin-2-yl-1H-imidazol-2-yl)benzamide] results in increased expression of PAX3 mRNA (PMID 27188386)
- [NOG protein co-treated with Valproic Acid co-treated with the compound co-treated with 4-(5-benzo(1,3)dioxol-5-yl-4-pyridin-2-yl-1H-imidazol-2-yl)benzamide] results in increased expression of PAX7 mRNA (PMID 27188386)
- [NOG protein co-treated with Valproic Acid co-treated with the compound co-treated with 4-(5-benzo(1,3)dioxol-5-yl-4-pyridin-2-yl-1H-imidazol-2-yl)benzamide] results in increased expression of PBK mRNA (PMID 27188386)
- [NOG protein co-treated with Valproic Acid co-treated with the compound co-treated with 4-(5-benzo(1,3)dioxol-5-yl-4-pyridin-2-yl-1H-imidazol-2-yl)benzamide] results in increased expression of PCDH10 mRNA (PMID 27188386)
- [NOG protein co-treated with Valproic Acid co-treated with the compound co-treated with 4-(5-benzo(1,3)dioxol-5-yl-4-pyridin-2-yl-1H-imidazol-2-yl)benzamide] results in increased expression of PCDH19 mRNA (PMID 27188386)
- [NOG protein co-treated with Valproic Acid co-treated with the compound co-treated with 4-(5-benzo(1,3)dioxol-5-yl-4-pyridin-2-yl-1H-imidazol-2-yl)benzamide] results in increased expression of PCDH20 mRNA (PMID 27188386)
- [NOG protein co-treated with Valproic Acid co-treated with the compound co-treated with 4-(5-benzo(1,3)dioxol-5-yl-4-pyridin-2-yl-1H-imidazol-2-yl)benzamide] results in increased expression of PCDH7 mRNA (PMID 27188386)
- [NOG protein co-treated with Valproic Acid co-treated with the compound co-treated with 4-(5-benzo(1,3)dioxol-5-yl-4-pyridin-2-yl-1H-imidazol-2-yl)benzamide] results in increased expression of PCDH9 mRNA (PMID 27188386)
- [NOG protein co-treated with Valproic Acid co-treated with the compound co-treated with 4-(5-benzo(1,3)dioxol-5-yl-4-pyridin-2-yl-1H-imidazol-2-yl)benzamide] results in increased expression of PCGF5 mRNA (PMID 27188386)
- [NOG protein co-treated with Valproic Acid co-treated with the compound co-treated with 4-(5-benzo(1,3)dioxol-5-yl-4-pyridin-2-yl-1H-imidazol-2-yl)benzamide] results in increased expression of PCIF1 mRNA (PMID 27188386)
- [NOG protein co-treated with Valproic Acid co-treated with the compound co-treated with 4-(5-benzo(1,3)dioxol-5-yl-4-pyridin-2-yl-1H-imidazol-2-yl)benzamide] results in increased expression of PCLAF mRNA (PMID 27188386)
- [NOG protein co-treated with Valproic Acid co-treated with the compound co-treated with 4-(5-benzo(1,3)dioxol-5-yl-4-pyridin-2-yl-1H-imidazol-2-yl)benzamide] results in increased expression of PCLO mRNA (PMID 27188386)
- [NOG protein co-treated with Valproic Acid co-treated with the compound co-treated with 4-(5-benzo(1,3)dioxol-5-yl-4-pyridin-2-yl-1H-imidazol-2-yl)benzamide] results in increased expression of PCOLCE mRNA (PMID 27188386)
- [NOG protein co-treated with Valproic Acid co-treated with the compound co-treated with 4-(5-benzo(1,3)dioxol-5-yl-4-pyridin-2-yl-1H-imidazol-2-yl)benzamide] results in increased expression of PCP4L1 mRNA (PMID 27188386)
- [NOG protein co-treated with Valproic Acid co-treated with the compound co-treated with 4-(5-benzo(1,3)dioxol-5-yl-4-pyridin-2-yl-1H-imidazol-2-yl)benzamide] results in increased expression of PCSK6 mRNA (PMID 27188386)
- [NOG protein co-treated with Valproic Acid co-treated with the compound co-treated with 4-(5-benzo(1,3)dioxol-5-yl-4-pyridin-2-yl-1H-imidazol-2-yl)benzamide] results in increased expression of PCYT1B mRNA (PMID 27188386)
- [NOG protein co-treated with Valproic Acid co-treated with the compound co-treated with 4-(5-benzo(1,3)dioxol-5-yl-4-pyridin-2-yl-1H-imidazol-2-yl)benzamide] results in increased expression of PDE11A mRNA (PMID 27188386)
- [NOG protein co-treated with Valproic Acid co-treated with the compound co-treated with 4-(5-benzo(1,3)dioxol-5-yl-4-pyridin-2-yl-1H-imidazol-2-yl)benzamide] results in increased expression of PDE12 mRNA (PMID 27188386)
- [NOG protein co-treated with Valproic Acid co-treated with the compound co-treated with 4-(5-benzo(1,3)dioxol-5-yl-4-pyridin-2-yl-1H-imidazol-2-yl)benzamide] results in increased expression of PDE3A mRNA (PMID 27188386)
- [NOG protein co-treated with Valproic Acid co-treated with the compound co-treated with 4-(5-benzo(1,3)dioxol-5-yl-4-pyridin-2-yl-1H-imidazol-2-yl)benzamide] results in increased expression of PDE4DIP mRNA (PMID 27188386)
- [NOG protein co-treated with Valproic Acid co-treated with the compound co-treated with 4-(5-benzo(1,3)dioxol-5-yl-4-pyridin-2-yl-1H-imidazol-2-yl)benzamide] results in increased expression of PDE4D mRNA (PMID 27188386)
- [NOG protein co-treated with Valproic Acid co-treated with the compound co-treated with 4-(5-benzo(1,3)dioxol-5-yl-4-pyridin-2-yl-1H-imidazol-2-yl)benzamide] results in increased expression of PDE8A mRNA (PMID 27188386)
- [NOG protein co-treated with Valproic Acid co-treated with the compound co-treated with 4-(5-benzo(1,3)dioxol-5-yl-4-pyridin-2-yl-1H-imidazol-2-yl)benzamide] results in increased expression of PDGFC mRNA (PMID 27188386)
- [NOG protein co-treated with Valproic Acid co-treated with the compound co-treated with 4-(5-benzo(1,3)dioxol-5-yl-4-pyridin-2-yl-1H-imidazol-2-yl)benzamide] results in increased expression of PDGFRA mRNA (PMID 27188386)
- [NOG protein co-treated with Valproic Acid co-treated with the compound co-treated with 4-(5-benzo(1,3)dioxol-5-yl-4-pyridin-2-yl-1H-imidazol-2-yl)benzamide] results in increased expression of PDIA5 mRNA (PMID 27188386)
- [NOG protein co-treated with Valproic Acid co-treated with the compound co-treated with 4-(5-benzo(1,3)dioxol-5-yl-4-pyridin-2-yl-1H-imidazol-2-yl)benzamide] results in increased expression of PDK1 mRNA (PMID 27188386)
- [NOG protein co-treated with Valproic Acid co-treated with the compound co-treated with 4-(5-benzo(1,3)dioxol-5-yl-4-pyridin-2-yl-1H-imidazol-2-yl)benzamide] results in increased expression of PDLIM1 mRNA (PMID 27188386)
- [NOG protein co-treated with Valproic Acid co-treated with the compound co-treated with 4-(5-benzo(1,3)dioxol-5-yl-4-pyridin-2-yl-1H-imidazol-2-yl)benzamide] results in increased expression of PDLIM3 mRNA (PMID 27188386)
- [NOG protein co-treated with Valproic Acid co-treated with the compound co-treated with 4-(5-benzo(1,3)dioxol-5-yl-4-pyridin-2-yl-1H-imidazol-2-yl)benzamide] results in increased expression of PDLIM4 mRNA (PMID 27188386)
- [NOG protein co-treated with Valproic Acid co-treated with the compound co-treated with 4-(5-benzo(1,3)dioxol-5-yl-4-pyridin-2-yl-1H-imidazol-2-yl)benzamide] results in increased expression of PDPN mRNA (PMID 27188386)
- [NOG protein co-treated with Valproic Acid co-treated with the compound co-treated with 4-(5-benzo(1,3)dioxol-5-yl-4-pyridin-2-yl-1H-imidazol-2-yl)benzamide] results in increased expression of PDSS2 mRNA (PMID 27188386)
- [NOG protein co-treated with Valproic Acid co-treated with the compound co-treated with 4-(5-benzo(1,3)dioxol-5-yl-4-pyridin-2-yl-1H-imidazol-2-yl)benzamide] results in increased expression of PDYN mRNA (PMID 27188386)
- [NOG protein co-treated with Valproic Acid co-treated with the compound co-treated with 4-(5-benzo(1,3)dioxol-5-yl-4-pyridin-2-yl-1H-imidazol-2-yl)benzamide] results in increased expression of PEAK1 mRNA (PMID 27188386)
- [NOG protein co-treated with Valproic Acid co-treated with the compound co-treated with 4-(5-benzo(1,3)dioxol-5-yl-4-pyridin-2-yl-1H-imidazol-2-yl)benzamide] results in increased expression of PEAR1 mRNA (PMID 27188386)
- [NOG protein co-treated with Valproic Acid co-treated with the compound co-treated with 4-(5-benzo(1,3)dioxol-5-yl-4-pyridin-2-yl-1H-imidazol-2-yl)benzamide] results in increased expression of PELO mRNA (PMID 27188386)
- [NOG protein co-treated with Valproic Acid co-treated with the compound co-treated with 4-(5-benzo(1,3)dioxol-5-yl-4-pyridin-2-yl-1H-imidazol-2-yl)benzamide] results in increased expression of PENK mRNA (PMID 27188386)
- [NOG protein co-treated with Valproic Acid co-treated with the compound co-treated with 4-(5-benzo(1,3)dioxol-5-yl-4-pyridin-2-yl-1H-imidazol-2-yl)benzamide] results in increased expression of PERP mRNA (PMID 27188386)
- [NOG protein co-treated with Valproic Acid co-treated with the compound co-treated with 4-(5-benzo(1,3)dioxol-5-yl-4-pyridin-2-yl-1H-imidazol-2-yl)benzamide] results in increased expression of PFKP mRNA (PMID 27188386)
- [NOG protein co-treated with Valproic Acid co-treated with the compound co-treated with 4-(5-benzo(1,3)dioxol-5-yl-4-pyridin-2-yl-1H-imidazol-2-yl)benzamide] results in increased expression of PFN2 mRNA (PMID 27188386)
- [NOG protein co-treated with Valproic Acid co-treated with the compound co-treated with 4-(5-benzo(1,3)dioxol-5-yl-4-pyridin-2-yl-1H-imidazol-2-yl)benzamide] results in increased expression of PGBD4 mRNA (PMID 27188386)
- [NOG protein co-treated with Valproic Acid co-treated with the compound co-treated with 4-(5-benzo(1,3)dioxol-5-yl-4-pyridin-2-yl-1H-imidazol-2-yl)benzamide] results in increased expression of PGCKA1 mRNA (PMID 27188386)
- [NOG protein co-treated with Valproic Acid co-treated with the compound co-treated with 4-(5-benzo(1,3)dioxol-5-yl-4-pyridin-2-yl-1H-imidazol-2-yl)benzamide] results in increased expression of PGM1 mRNA (PMID 27188386)
- [NOG protein co-treated with Valproic Acid co-treated with the compound co-treated with 4-(5-benzo(1,3)dioxol-5-yl-4-pyridin-2-yl-1H-imidazol-2-yl)benzamide] results in increased expression of PGM2L1 mRNA (PMID 27188386)
- [NOG protein co-treated with Valproic Acid co-treated with the compound co-treated with 4-(5-benzo(1,3)dioxol-5-yl-4-pyridin-2-yl-1H-imidazol-2-yl)benzamide] results in increased expression of PHACTR3 mRNA (PMID 27188386)
- [NOG protein co-treated with Valproic Acid co-treated with the compound co-treated with 4-(5-benzo(1,3)dioxol-5-yl-4-pyridin-2-yl-1H-imidazol-2-yl)benzamide] results in increased expression of PHLDA1 mRNA (PMID 27188386)
- [NOG protein co-treated with Valproic Acid co-treated with the compound co-treated with 4-(5-benzo(1,3)dioxol-5-yl-4-pyridin-2-yl-1H-imidazol-2-yl)benzamide] results in increased expression of PHLDA2 mRNA (PMID 27188386)
- [NOG protein co-treated with Valproic Acid co-treated with the compound co-treated with 4-(5-benzo(1,3)dioxol-5-yl-4-pyridin-2-yl-1H-imidazol-2-yl)benzamide] results in increased expression of PHLDB2 mRNA (PMID 27188386)
- [NOG protein co-treated with Valproic Acid co-treated with the compound co-treated with 4-(5-benzo(1,3)dioxol-5-yl-4-pyridin-2-yl-1H-imidazol-2-yl)benzamide] results in increased expression of PI15 mRNA (PMID 27188386)

Compound: dorsomorphin (MeSH C516138)
